Organism: Homo sapiens

Regulation collected from pathway and interaction resources:
- FOXP3 (Forkhead box protein P3) regulates transcription of [this gene product] [HTRIdb; PMID 20554955]

Intercellular roles and location: intracellular, plasma membrane, transmembrane

Target: ZDHHC2
Identifier: Q9UIJ5
Protein name: Palmitoyltransferase ZDHHC2